Candidate Homo sapiens genes, from OCR of the figure and alias matching: VEGFA, KDR, VEGFC, VEGFD, TEK, VEGFB, TIE1, E2F1, PGF, NR2F2

Caption: Model depicting COUP-TFII functions in tumor angiogenesis. In endothelial cells, the absence of COUP-TFII results in the elevated expression of VEGFR-1, a decoy receptor that sequesters VEGF ligand. This leads to attenuation of VEGFR-2 signaling and endothelial cell sprouting in the COUP-TFII-deficient mice. Additionally, endothelial cell proliferation is impaired due to decreased expression of E2F1. In pericytes, the absence of COUP-TFII results in reduced Ang-1 that serves as a paracrine signal to activate Tie2 receptors on the endothelial cells. Thus, COUP-TFII regulates angiogenesis through growth signaling, VEGF/VEGFR-2, and Ang-1/Tie2 signaling pathway within tumor microenvironment.
Paper: Coup d'Etat: An Orphan Takes Control. Fu-Jung Lin, et al. Endocr Rev. 2011 Jun;32(3):404-421. PMC3365794, Fig. 6
Pathway figure: Model depicting COUP-TFII functions in tumor angiogenesis
